Organism: Homo sapiens

## Subunits
Integrin alpha-3 (ITGA3, UniProt P26006). Integrin alpha-3/beta-1 is a receptor for fibronectin, laminin, collagen, epiligrin, thrombospondin and CSPG4. Integrin alpha-3/beta-1 provides a docking site for FAP (seprase) at invadopodia plasma membranes in a collagen-dependent manner and hence may participate in the adhesion, formation of invadopodia and matrix degradation processes, promoting cell invasion. Alpha-3/beta-1 may mediate with LGALS3 the stimulation by CSPG4 of endothelial cells migration.
Integrin beta-1 (ITGB1, UniProt P05556)
Thrombospondin-1 (THBS1, UniProt P07996). Adhesive glycoprotein that mediates cell-to-cell and cell-to-matrix interactions. Binds heparin. May play a role in dentinogenesis and/or maintenance of dentin and dental pulp (By similarity). Ligand for CD36 mediating antiangiogenic properties. Plays a role in ER stress response, via its interaction with the activating transcription factor 6 alpha (ATF6) which produces adaptive ER stress response factors (By similarity).

Enzyme or complex: ITGA3-ITGB1-THBS1 complex